Equation: anthraniloyl-CoA + 2 NADH + O2 + 2 H(+) = 2-amino-5-oxocyclohex-1-enecarbonyl-CoA + 2 NAD(+) + H2O
Left side:
- anthraniloyl-CoA [anthraniloyl-CoA(4−)]: CHEBI:57331; formula C28H37N8O17P3S, charge -4; SMILES CC(C)(COP(=O)([O-])OP(=O)([O-])OC[C@H]1O[C@@H](n2cnc3c(N)ncnc32)[C@H](O)[C@@H]1OP(=O)([O-])[O-])[C@@H](O)C(=O)NCCC(=O)NCCSC(=O)c1ccccc1N
- O2 [dioxygen]: CHEBI:15379; formula O2, charge 0; SMILES O=O
- 2 x NADH [NADH(2−)]: CHEBI:57945; formula C21H27N7O14P2, charge -2; SMILES NC(=O)C1=CN([C@@H]2O[C@H](COP(=O)([O-])OP(=O)([O-])OC[C@H]3O[C@@H](n4cnc5c(N)ncnc54)[C@H](O)[C@@H]3O)[C@@H](O)[C@H]2O)C=CC1
- 2 x H(+) [hydron]: CHEBI:15378; formula H, charge 1; SMILES [H+]
Right side:
- 2-amino-5-oxocyclohex-1-enecarbonyl-CoA [2-amino-5-oxocyclohex-1-enecarbonyl-CoA(4−)]: CHEBI:58410; formula C28H39N8O18P3S, charge -4; SMILES CC(C)(COP(=O)([O-])OP(=O)([O-])OC[C@H]1O[C@@H](n2cnc3c(N)ncnc32)[C@H](O)[C@@H]1OP(=O)([O-])[O-])[C@@H](O)C(=O)NCCC(=O)NCCSC(=O)C1=C(N)CCC(=O)C1
- H2O [water]: CHEBI:15377; formula H2O, charge 0; SMILES O
- 2 x NAD(+) [NAD(1−)]: CHEBI:57540; formula C21H26N7O14P2, charge -1; SMILES NC(=O)c1ccc[n+]([C@@H]2O[C@H](COP(=O)([O-])OP(=O)([O-])OC[C@H]3O[C@@H](n4cnc5c(N)ncnc54)[C@H](O)[C@@H]3O)[C@@H](O)[C@H]2O)c1
Reaction SMILES (left to right): CC(C)(COP(=O)([O-])OP(=O)([O-])OC[C@H]1O[C@@H](N2C=NC3=C2N=CN=C3N)[C@H](O)[C@@H]1OP(=O)([O-])[O-])[C@@H](O)C(=O)NCCC(=O)NCCSC(=O)C1=CC=CC=C1N.NC(=O)C1=CN([C@@H]2O[C@H](COP(=O)([O-])OP(=O)([O-])OC[C@H]3O[C@@H](N4C=NC5=C4N=CN=C5N)[C@H](O)[C@@H]3O)[C@@H](O)[C@H]2O)C=CC1.NC(=O)C1=CN([C@@H]2O[C@H](COP(=O)([O-])OP(=O)([O-])OC[C@H]3O[C@@H](N4C=NC5=C4N=CN=C5N)[C@H](O)[C@@H]3O)[C@@H](O)[C@H]2O)C=CC1.O=O.[H+].[H+]>>CC(C)(COP(=O)([O-])OP(=O)([O-])OC[C@H]1O[C@@H](N2C=NC3=C2N=CN=C3N)[C@H](O)[C@@H]1OP(=O)([O-])[O-])[C@@H](O)C(=O)NCCC(=O)NCCSC(=O)C1=C(N)CCC(=O)C1.NC(=O)C1=CC=C[N+]([C@@H]2O[C@H](COP(=O)([O-])OP(=O)([O-])OC[C@H]3O[C@@H](N4C=NC5=C4N=CN=C5N)[C@H](O)[C@@H]3O)[C@@H](O)[C@H]2O)=C1.NC(=O)C1=CC=C[N+]([C@@H]2O[C@H](COP(=O)([O-])OP(=O)([O-])OC[C@H]3O[C@@H](N4C=NC5=C4N=CN=C5N)[C@H](O)[C@@H]3O)[C@@H](O)[C@H]2O)=C1.[H]O[H]
Status: approved, chemically balanced.

Literature: PMID:2591380, PMID:2591379, PMID:2384085

Enzyme classification: EC 1.14.13.40, anthraniloyl-CoA monooxygenase
Cross-references: MetaCyc ANTHRANILOYL-COA-MONOOXYGENASE-RXN; KEGG R03998
Rhea entry RHEA:15997.
